Amino acid conjugation of benzoic acid
Homo sapiens pathway, WikiPathways WP521
Classified as: glycine metabolic pathway; xenobiotic metabolic pathway

Despite being the first conjugation reaction demonstrated in humans, amino acid conjugation as a route of metabolism of xenobiotic carboxylic acids is not well characterised. This is principally due to the small number and limited structural diversity of xenobiotic substrates for amino acid conjugation. Unlike CYP and uridine 5′-diphosphate glucuronosyltransferase, which are localised in the endoplasmic reticulum, the enzymes of amino acid conjugation reside in mitochondria. Unique among drug metabolism pathways, amino acid conjugation involves initial formation of a xenobiotic acyl-CoA thioester that is then conjugated principally with glycine in humans. 

Exogenously administered benzoic acid is metabolised to hippuric acid with a conjugation reaction in humans (as discovered in the first metabolism study in humans).

Interactions:
- Benzoic acid + ATP => Benzoyl-AMP + Phosphate
- Benzoyl-AMP => AMP
- Benzoyl-AMP => Benzoyl-CoA (catalysed by Acyl-CoA synthetase (ACSS2))
- Benzoyl-CoA -> Coenzyme A
- Benzoyl-CoA => Hippuric acid (catalysed by GLYAT:GLYATL2:GLYATL1 complex)
- Acetyl CoA => Benzoyl-CoA
- Glycine -> Hippuric acid

Genes and proteins (4): GLYAT, GLYATL2, ACSS2, GLYATL1

Metabolites: Hippuric acid, Coenzyme A, Phosphate, Acetyl CoA, Glycine, ATP, Benzoic acid, Benzoyl-CoA, AMP, Benzoyl-AMP

Notes on components:
- Benzoyl-AMP: Benzoic acid AMP ester
References:
- Knights KM et al. (2007) Amino acid conjugation: contribution to the metabolism and toxicity of xenobiotic carboxylic acids. Expert Opin Drug Metab Toxicol. PMID 17428148